RHOA
Organism: Homo sapiens
Identifier: P61586
Protein name: Transforming protein RhoA

Regulation collected from pathway and interaction resources:
VAV1 (Proto-oncogene vav) activates RHOA [ACSN, Adhesome, Cui2007, HINT, HPRD, SIGNOR, SPIKE, TCRcuration, Wang; PMID 10592173, 16397238, 18511940, 9601639, 32203420, 10077632, 10646608, 10679059, 10714681, 10849438, 10898494, 11080163, 11526404, 11698448, 11754814, 11994416, 12094222, 12165654, 12186560, 12616499, 12626562, 12740575, 12885870, 12917349, 14757747, 14764585, 15169881, 16887996, 19909365, 20189481, 22513334, 22786724, 22952938, 23109003, 25355530, 25539813, 26192618, 26552706, 8189062, 8226994, 9438848, 9695188]
ARHGEF12 (Rho guanine nucleotide exchange factor 12) activates RHOA [ACSN, Adhesome, BioGRID, HINT, HPRD, IntAct, KEGG, KEGG-MEDICUS, Lit-BM-17, SIGNOR, SPIKE, Wang; PMID 11149925, 9113980, 9641915, 9789025, 10592173, 11373293, 12515866, 15364580, 20300064, 23405219, 15331592, 32203420, 33961781, 34591642, 11094164, 17145710]
ARHGDIA (Rho GDP-dissociation inhibitor 1) inhibits (majority of sources) or activates RHOA [ACSN, BioGRID, HINT, HPRD, InnateDB, IntAct, KEGG, Lit-BM-17, SPIKE; PMID 11149925, 9113980, 9490022, 20628200, 10489445, 11368848, 14749388, 17353931, 20711218, 26719334, 35271311, 9194563, 25416956, 15659383, 16189514]
ARHGEF2 (Rho guanine nucleotide exchange factor 2) activates RHOA [ACSN, Adhesome, BioGRID, HINT, HPRD, HuRI, IntAct, KEGG, KEGG-MEDICUS, SIGNOR, SPIKE, Wang; PMID 11149925, 9113980, 9641915, 9789025, 10592173, 22072711, 24525234, 9857026, 33961781, 34591642, 32296183, 32203420, 20810787, 16189514]
ARHGAP1 (Rho GTPase-activating protein 1) inhibits (majority of sources) or activates RHOA [BioGRID, Cui2007, HINT, HPRD, IntAct, Lit-BM-17, SIGNOR, SPIKE, Wang; PMID 20660160, 11927263, 14749388, 28498638, 31038818, 31467278, 9338791, 9407060, 9535855, 9548756, 16189514, 32203420]
RAP1GDS1 (Rap1 GTPase-GDP dissociation stimulator 1) activates RHOA [ACSN, HINT, HPRD, InnateDB, Lit-BM-17, SIGNOR, SPIKE; PMID 11149925, 9113980, 9641915, 9789025, 11948427, 30190425, 33961781, 34591642, 35271311, 20709748, 21242305, 16189514]
ARHGEF11 (Rho guanine nucleotide exchange factor 11) activates RHOA [Cui2007, DIP, HINT, HPRD, IntAct, KEGG-MEDICUS, Lit-BM-17, SIGNOR, SPIKE, Wang; PMID 15530360, 10526156, 20300064, 20430886, 21816819, 32203420, 33961781, 34591642, 21988832, 17145710]
SMURF1 (E3 ubiquitin-protein ligase SMURF1) inhibits (majority of sources) or activates RHOA [ACSN, BioGRID, HINT, HPRD, KEGG, SPIKE, Wang; PMID 14657501, 14744429, 15761148, 16472676, 21572392, 22949611, 16622418, 28658604, 15710384, 21708152]
ARHGEF1 (Rho guanine nucleotide exchange factor 1) activates RHOA [ACSN, BioGRID, Cui2007, HINT, KEGG, KEGG-MEDICUS, SIGNOR, Wang; PMID 11149925, 9113980, 9641915, 9789025, 12748184, 32203420, 33961781, 34591642, 10836144]
ROCK1 (Rho-associated protein kinase 1) activates RHOA [Adhesome, BioGRID, HINT, HPRD, IntAct, KEGG, Lit-BM-17, PhosphoPoint, REACH, SPIKE, Wang; PMID 10592173, 12773565, 14660612, 21281639, 8798490, 8816443, 9535835, 26816343, 17145710]
DAAM1 (Disheveled-associated activator of morphogenesis 1) activates RHOA [CancerCellMap, HINT, HPRD, IntAct, KEGG, NetPath, SIGNOR, SPIKE, Wang; PMID 11779461, 16630611, 18218625, 33961781, 34591642, 25241761, 19365405, 20810787]
PRKACA (cAMP-dependent protein kinase catalytic subunit alpha) activates (majority of sources) or inhibits RHOA [Adhesome, HPRD, HPRD-phos, KEGG, PhosphoPoint, PhosphoSite, SIGNOR, Wang, iPTMnet, phosphoELM; PMID 12654918, 8599934, 11162591, 15890975, 16109481, 20591975, 21572420, 34088899]
AKAP13 (A-kinase anchor protein 13) activates RHOA [BioGRID, Cui2007, HINT, HPRD, InnateDB, KEGG, SIGNOR, Wang; PMID 11696353, 25186459, 29876405, 32203420, 34591642, 12423633, 19696020]
VAV2 (Guanine nucleotide exchange factor VAV2) activates RHOA [ACSN, Adhesome, HPRD, SIGNOR, Wang; PMID 11149925, 9113980, 9641915, 9789025, 10592173, 11909943, 32203420]
ARHGAP35 (Rho GTPase-activating protein 35) inhibits (majority of sources) or activates RHOA [Adhesome, BioGRID, HINT, KEGG, KEGG-MEDICUS, SIGNOR, Wang; PMID 10592173, 15102857, 31623230, 32203420, 9535855, 9548756]
ARHGEF3 (Rho guanine nucleotide exchange factor 3) activates RHOA [ACSN, HPRD, SIGNOR, Wang; PMID 11149925, 9113980, 9641915, 9789025, 12221096, 32203420]
ARHGEF4 (Rho guanine nucleotide exchange factor 4) activates RHOA [ACSN, HINT, HPRD, SIGNOR; PMID 11149925, 9113980, 9641915, 9789025, 10947987, 32203420]
ECT2 (Protein ECT2) activates RHOA [ACSN, SIGNOR, SPIKE, Wang; PMID 11149925, 9113980, 9641915, 9789025, 32203420, 15774750]
MCF2L (Guanine nucleotide exchange factor DBS) activates RHOA [ACSN, HINT, HPRD, SIGNOR, Wang; PMID 11149925, 9113980, 9641915, 9789025, 12006984, 32203420]
NGEF (Ephexin-1) activates RHOA [ACSN, HINT, KEGG, SIGNOR, SPIKE, Wang; PMID 11149925, 9113980, 9641915, 9789025, 18256687, 32203420]
PKN1 (Serine/threonine-protein kinase N1) acts on RHOA [BioGRID, HINT, HPRD, Lit-BM-17, PhosphoPoint, SPIKE; PMID 10619026, 12773565, 9446575, 9535835, 8571127, 16189514]
ARHGAP5 (Rho GTPase-activating protein 5) inhibits (majority of sources) or activates RHOA [Adhesome, Cui2007, HINT, HPRD, SIGNOR, Wang; PMID 10592173, 12842009, 8537347, 9407060, 32203420]
PKN2 (Serine/threonine-protein kinase N2) acts on RHOA [HINT, HPRD, Lit-BM-17, PhosphoPoint; PMID 33961781, 34591642, 8910519, 9446575, 9121475]
ARHGAP32 (Rho GTPase-activating protein 32) activates (majority of sources) or inhibits RHOA [Adhesome, HINT, SignaLink3; PMID 12446789, 12454018, 12857875, 23331499]
ARHGDIB (Rho GDP-dissociation inhibitor 2) inhibits RHOA [ACSN, HPRD; PMID 11149925, 9113980, 9490022, 9799233]
ARHGEF10L (Rho guanine nucleotide exchange factor 10-like protein) activates RHOA [ACSN, Wang; PMID 11149925, 9113980, 9641915, 9789025]
ARHGEF18 (Rho guanine nucleotide exchange factor 18) activates RHOA [HINT, HPRD, KEGG, SPIKE, Wang; PMID 11085924, 34591642, 18256687, 20810787]
ARHGEF25 (Rho guanine nucleotide exchange factor 25) activates RHOA [HINT, SIGNOR, Wang; PMID 15069594, 18096806, 32203420, 16314529]
ARHGEF5 (Rho guanine nucleotide exchange factor 5) activates RHOA [Cui2007, HINT, SIGNOR, SPIKE, Wang; PMID 12006984, 32203420, 34591642, 17145710]
KTN1 (Kinectin) activates RHOA [Adhesome, BioGRID, HINT, HPRD, Lit-BM-17; PMID 11162552, 11689693, 8769096, 12773565]
MET (Hepatocyte growth factor receptor) acts on RHOA [PhosphoSite, REACH, Sparser; PMID 28712859, 31056743, 31973815, 32392742]
NET1 (Neuroepithelial cell-transforming gene 1 protein) activates RHOA [HINT, SIGNOR, SPIKE, Wang; PMID 29695506, 32203420, 9535835, 15008826]
SRC (Proto-oncogene tyrosine-protein kinase Src) inhibits (majority of sources) or activates RHOA [Adhesome, Cui2007, PhosphoSite, REACH, SIGNOR, Sparser, Wang, iPTMnet; PMID 10592173, 32046944, 33388549, 23027962]
ARHGAP26 (Rho GTPase-activating protein 26) inhibits RHOA [Adhesome, HINT, SIGNOR, Wang; PMID 11432776, 8649427, 32203420]
ARHGDIG (Rho GDP-dissociation inhibitor 3) inhibits RHOA [ACSN, HPRD; PMID 11149925, 9113980, 9490022]
ARHGEF19 (Rho guanine nucleotide exchange factor 19) activates RHOA [DOMINO, HINT, SIGNOR, SPIKE; PMID 18256687, 32203420, 15485661]
OPHN1 (Oligophrenin-1) activates (majority of sources) or inhibits RHOA [HPRD, SIGNOR, Wang; PMID 11998687, 9582072, 12932438]
PLD1 (Phospholipase D1) activates RHOA [Adhesome, HINT, HPRD; PMID 11311142, 12593858, 9565577]
VAV3 (Guanine nucleotide exchange factor VAV3) activates RHOA [Adhesome, BioGRID, HINT, HPRD, KEGG, SIGNOR, Wang; PMID 10523675, 10592173, 32203420]
ARHGAP10 (Rho GTPase-activating protein 10) inhibits (majority of sources) or activates RHOA [HINT, SIGNOR, Wang; PMID 11432776, 32203420]
ARHGAP21 (Rho GTPase-activating protein 21) inhibits RHOA [HPRD, SIGNOR; PMID 15793564, 32203420]
ARHGAP8 (Rho GTPase-activating protein 8) inhibits RHOA [HPRD, SIGNOR, Wang; PMID 12944407, 32203420]
ARHGEF28 (Rho guanine nucleotide exchange factor 28) activates RHOA [HINT, KEGG-MEDICUS, SIGNOR, Wang; PMID 29196061, 32203420]
CDKN1B (Cyclin-dependent kinase inhibitor 1B) inhibits RHOA [BioGRID, DIP, Wang; PMID 23333463, 19470470]
CIT (Citron Rho-interacting kinase) acts on RHOA [HINT, HPRD, Lit-BM-17, PhosphoPoint; PMID 12773565, 8543060]
DEF6 (Differentially expressed in FDCP 6 homolog) activates RHOA [Adhesome, HPRD, SPIKE, Wang; PMID 15023524, 16189514]
GMIP (GEM-interacting protein) inhibits RHOA [HPRD, SIGNOR; PMID 12093360, 32203420]
KCTD13 (BTB/POZ domain-containing adapter for CUL3-mediated RhoA degradation protein 1) inhibits RHOA [HINT, SIGNOR; PMID 19782033, 26100637]
MCF2 (Proto-oncogene DBL) activates RHOA [HINT, HPRD, SIGNOR, Wang; PMID 10854437, 32203420]
MYO9B (Unconventional myosin-IXb) inhibits RHOA [HINT, SIGNOR, Wang; PMID 27363609, 32203420]
PIP5K1C (Phosphatidylinositol 4-phosphate 5-kinase type-1 gamma) activates RHOA [Adhesome; PMID 10592173, 14681219]
PPP1R12A (Protein phosphatase 1 regulatory subunit 12A) acts on RHOA [HPRD, REACH; PMID 9354661, 31256982]
PRKCA (Protein kinase C alpha type) activates RHOA [Adhesome, HPRD, PhosphoPoint, Wang; PMID 10592173, 11284700]
PRKG1 (cGMP-dependent protein kinase 1) acts on RHOA [HPRD, PhosphoSite, REACH, RLIMS-P, iPTMnet, phosphoELM; PMID 11162591, 34088899]
RHOC (Rho-related GTP-binding protein RhoC) inhibits RHOA [HINT, Wang; PMID 33961781, 35271311]
SLK (STE20-like serine/threonine-protein kinase) inhibits RHOA [KEGG, REACH, RLIMS-P, iPTMnet; PMID 18420945, 20377524]
SRGAP1 (SLIT-ROBO Rho GTPase-activating protein 1) inhibits RHOA [HPRD, SPIKE, Wang; PMID 11672528, 16189514]
TGFBR1 (TGF-beta receptor type-1) activates RHOA [HPRD, PhosphoPoint, SIGNOR; PMID 15761153, 19726546]
TRIO (Triple functional domain protein) activates RHOA [Adhesome, HPRD, PhosphoPoint, Wang; PMID 10948190, 9464532]
ACTB (Actin, cytoplasmic 1) activates RHOA [Adhesome; PMID 10592173]
ADGRG1 (Adhesion G protein-coupled receptor G1) activates RHOA [SIGNOR; PMID 24949629]
ARAP2 (Arf-GAP with Rho-GAP domain, ANK repeat and PH domain-containing protein 2) inhibits RHOA [SIGNOR, Wang; PMID 32203420]
ARHGAP11A (Rho GTPase-activating protein 11A) inhibits RHOA [SIGNOR; PMID 32203420]
ARHGAP11B (Inactive Rho GTPase-activating protein 11B) inhibits RHOA [SIGNOR; PMID 32203420]
ARHGAP19 (Rho GTPase-activating protein 19) inhibits RHOA [SIGNOR; PMID 32203420]
ARHGAP20 (Rho GTPase-activating protein 20) inhibits RHOA [HINT, SIGNOR; PMID 32203420]
ARHGAP22 (Rho GTPase-activating protein 22) inhibits RHOA [SIGNOR; PMID 32203420]
ARHGAP23 (Rho GTPase-activating protein 23) inhibits RHOA [SIGNOR; PMID 32203420]
ARHGAP28 (Rho GTPase-activating protein 28) inhibits RHOA [SIGNOR; PMID 32203420]
ARHGAP29 (Rho GTPase-activating protein 29) inhibits RHOA [KEGG, SIGNOR; PMID 32203420]
ARHGAP30 (Rho GTPase-activating protein 30) inhibits RHOA [SIGNOR; PMID 32203420]
ARHGAP31 (Rho GTPase-activating protein 31) inhibits RHOA [SIGNOR; PMID 32203420]
ARHGAP40 (Rho GTPase-activating protein 40) inhibits RHOA [SIGNOR; PMID 32203420]
ARHGAP6 (Rho GTPase-activating protein 6) inhibits (majority of sources) or activates RHOA [Cui2007, SIGNOR, Wang; PMID 32203420]
ARHGEF10 (Rho guanine nucleotide exchange factor 10) activates RHOA [SIGNOR, Wang; PMID 32203420]
ARHGEF15 (Rho guanine nucleotide exchange factor 15) activates RHOA [SIGNOR, Wang; PMID 32203420]
ARHGEF17 (Rho guanine nucleotide exchange factor 17) activates RHOA [SIGNOR, Wang; PMID 32203420]
BCR/ABL fusion acts on RHOA [PhosphoSite; PMID 23027962]
CAPN1 (Calpain-1 catalytic subunit) inhibits (majority of sources) or activates RHOA [Adhesome, Cui2007, Wang; PMID 11964413]
CHRNA7 (Neuronal acetylcholine receptor subunit alpha-7) activates RHOA [SIGNOR; PMID 27167578]
CUL3 (Cullin-3) inhibits RHOA [SIGNOR; PMID 19782033]
DVL1 (Segment polarity protein dishevelled homolog DVL-1) activates RHOA [SIGNOR, Wang; PMID 27571105]
DYNLL1 (Dynein light chain 1, cytoplasmic) inhibits RHOA [SIGNOR; PMID 32203420]
EGF (Pro-epidermal growth factor) activates RHOA [REACH, Wang; PMID 26816343]
EZR (Ezrin) activates RHOA [Adhesome, KEGG-MEDICUS; PMID 15659383]
FZD3 (Frizzled-3) activates RHOA [SIGNOR; PMID 20828404]
GNA12 (Guanine nucleotide-binding protein subunit alpha-12) activates RHOA [Cui2007, SIGNOR, Wang; PMID 23450633]
GNA13 (Guanine nucleotide-binding protein subunit alpha-13) activates RHOA [KEGG, SIGNOR, Wang; PMID 23450633]
GNAQ (Guanine nucleotide-binding protein G(q) subunit alpha) activates RHOA [SIGNOR; PMID 17606614]
KCTD10 (BTB/POZ domain-containing adapter for CUL3-mediated RhoA degradation protein 3) inhibits RHOA [SIGNOR; PMID 19782033]
MAPK3 (Mitogen-activated protein kinase 3) activates RHOA [PhosphoSite, Wang, iPTMnet; PMID 26816343]
MIR155HG (HSPA8-interacting micropeptide miPEP155) inhibits RHOA [SPIKE; PMID 18794355]
MYO9A (Unconventional myosin-IXa) inhibits RHOA [SIGNOR; PMID 32203420]
PAK1 (Serine/threonine-protein kinase PAK 1) inhibits RHOA [Adhesome, Cui2007, Wang; PMID 18541910]
PARD6A+SMURF1 complex inhibits RHOA [SIGNOR; PMID 15761148]
PLCG1 (1-phosphatidylinositol 4,5-bisphosphate phosphodiesterase gamma-1) activates RHOA [Adhesome, HPRD; PMID 12071848]
PLEKHG5 (Pleckstrin homology domain-containing family G member 5) activates RHOA [SIGNOR; PMID 32203420]
PLEKHG6 (Pleckstrin homology domain-containing family G member 6) activates RHOA [SIGNOR, Wang; PMID 32203420]
PREX2 (Phosphatidylinositol 3,4,5-trisphosphate-dependent Rac exchanger 2 protein) activates RHOA [SIGNOR; PMID 32203420]
PRKCE (Protein kinase C epsilon type) activates RHOA [REACH, SIGNOR, Wang; PMID 24191200]
PRKCZ (Protein kinase C zeta type) acts on RHOA [HPRD, PhosphoPoint; PMID 15210811]
PTPN1 (Tyrosine-protein phosphatase non-receptor type 1) inhibits RHOA [Adhesome; PMID 16644720]
RAC1 (Ras-related C3 botulinum toxin substrate 1) inhibits (majority of sources) or activates RHOA [Adhesome, KEGG, KEGG-MEDICUS, Wang; PMID 10592173]
RASGRF1 (Ras-specific guanine nucleotide-releasing factor 1) activates RHOA [HPRD, KEGG, MPPI, Wang; PMID 10220378]
RASGRF2 (Ras-specific guanine nucleotide-releasing factor 2) activates RHOA [SIGNOR; PMID 32203420]
STARD13 (StAR-related lipid transfer protein 13) inhibits RHOA [SIGNOR; PMID 32203420]
STARD8 (StAR-related lipid transfer protein 8) inhibits RHOA [SIGNOR; PMID 32203420]
STAT6 (Signal transducer and activator of transcription 6) activates RHOA [SPIKE; PMID 20006706]
TAGAP (T-cell activation Rho GTPase-activating protein) inhibits RHOA [SIGNOR; PMID 32203420]
TGFBR1+TGFBR2 complex activates RHOA [SPIKE; PMID 11160820]
TGFBR2 (TGF-beta receptor type-2) activates RHOA [KEGG, SPIKE, Wang; PMID 11160820]
TNFAIP1 (BTB/POZ domain-containing adapter for CUL3-mediated RhoA degradation protein 2) inhibits RHOA [SIGNOR; PMID 19782033]
Signalling regulators without a cited paper, each activates RHOA: ABR, ACTA1, ACTN1, ACTN2, ACTN3, ACTN4, ARFGEF1, ARFGEF2, BCR, CACNA1A, CAPNS1, CASP1, CASP3, CCN1, CDH1, CDH2, COL1A1, CRK, CSK, CTNNA1, CTNNB1, CYTH1, CYTH2, CYTH3, CYTH4, DVL3, EDN1, EDNRA, EFNA1, EFNA2, EFNA5, EGFR, ELANE, EPHA1, EPHA2, EPHA3, EPHA4, EPHA5, EPHA6, EPHA7, ETV5, FGA, FGB, FGG, FGL1, FGL2, FN1, GBF1, GNAI1, GNAI2, GNAI3, GNAO1, GNAZ, HMGB1, HP, HRAS, ICAM1, ICAM2, IL13, IL2, IL2RB, IL2RG, ITGA1, ITGAM, ITGB1, ITGB2, JAK1, JAK3, JUP, KIF23, KIFAP3, KNG1, KRAS, LAMA1, LAMA2, LAMA3, LAMA4, LAMA5, LAMB1, LAMB2, LAMB3, LAMB4, LAMC1, LAMC2, LAMC3, LCK, LPAR2, LY96, MAGI3, MAPK1, MME, MPO, NRAS, NTN1, NTRK1, NTS, PDPN, PIK3CA, PIK3R1, PRKACG, PRKAG1, PRKAR2A, PRKAR2B, PRKCB, PRKCD, PRKCG, PRKCH, PRKCQ, PTGS2, PTK2, PTP4A1, PTP4A3, PXN, RACGAP1, S1PR1, S1PR2, S1PR3, S1PR4, S1PR5, SEMA3F, SPP1, THBS1, TLN1, TLR4, TNF, TNFRSF1B, TNS1, UNC5A, VCL, VTN, ZYX [Wang]; AKT1, ATF6B, CHIC1, CLGN, MMP1, MTOR, PTK2B, RALA, RASGRP2, RGCC, RRAS [KEGG]; ARRB1, FARP1, MTG1, NOS1 [Cui2007, Wang]; IL2RA, RALGDS [KEGG, Wang]
Signalling regulators without a cited paper, each inhibits RHOA: ARAP1, ARF6, ARFGAP1, ARFGAP3, ARHGAP9, ASAP1, ASAP2, CAPN2, CHN1, DLC1, IQGAP1, NCF2, NGF, PAFAH1B1, PRKACB, RALBP1, RAP1B, RAPGEF1, TIAM1, YES1 [Wang]; CSE1L, RAP2C, SYNM, TERF2IP [KEGG]; FYN, NGFR, RAP1A [KEGG, Wang]; RAC2, RAC3 [KEGG-MEDICUS]
Signalling regulators without a cited paper, each inhibits (majority of sources) or activates RHOA: ARAP3 [KEGG, Wang]; CTNND1 [KEGG, SPIKE, Wang]
Signalling regulators without a cited paper, each activates (majority of sources) or inhibits RHOA: ARHGAP4 [Cui2007, Wang]; BCAR1 [KEGG, Wang]; RND1 [KEGG]
Signalling regulators without a cited paper, each acts on RHOA: PRKX, PRKY [HPRD, PhosphoSite, phosphoELM]
MYC (Myc proto-oncogene protein) induces transcription of RHOA [ExTRI, NTNU.Curated, Pavlidis2021; PMID 20383141, 22159222, 22235332]
STAT6 (Signal transducer and activator of transcription 6) induces transcription of RHOA [ExTRI, GEREDB, JASPAR, TRRUST, DoRothEA confidence A; PMID 19857574, 20006706, 20859068]
ZBTB17 (Zinc finger and BTB domain-containing protein 17) induces transcription of RHOA [ExTRI, NTNU.Curated; PMID 20383141, 22159222, 22235332]
AR (Androgen receptor) regulates transcription of RHOA [HTRIdb; PMID 20610535]
EP300 (Histone acetyltransferase p300) induces transcription of RHOA [Pavlidis2021; PMID 20383141]
PTTG1 (Securin) induces transcription of RHOA [TRRUST; PMID 22081074]
SMAD2 (SMAD family member 2) induces transcription of RHOA [ExTRI, NTNU.Curated; PMID 18631173]
SMAD3 (SMAD family member 3) induces transcription of RHOA [ExTRI, NTNU.Curated; PMID 18631173]
ZMIZ1 (Zinc finger MIZ domain-containing protein 1) induces transcription of RHOA [Pavlidis2021; PMID 20383141]
Transcription factors without a cited paper, each regulates transcription of RHOA: TP53 [PAZAR, RegNetwork, TRED, DoRothEA confidence A]
hsa-miR-31 targets the mRNA of RHOA [miR2Disease, miRTarBase, miRecords; PMID 19524507, 22736314, 22854067, 27904131]
hsa-miR-122a;hsa-miR-122 targets the mRNA of RHOA [miRTarBase; PMID 19617899, 19935707]
hsa-miR-125a-3p targets the mRNA of RHOA [miRTarBase; PMID 23525486, 26148871]
hsa-miR-133b targets the mRNA of RHOA [miRTarBase; PMID 22179829, 32547232]
hsa-miR-185 targets the mRNA of RHOA [miRTarBase; PMID 21186079, 27250838]
hsa-miR-200b-3p targets the mRNA of RHOA [miRTarBase, ncRDeathDB; PMID 26903801, 25279428]
hsa-miR-31* targets the mRNA of RHOA [miRTarBase, miRecords; PMID 22854067, 19524507]
hsa-miR-1301-3p targets the mRNA of RHOA [miRTarBase; PMID 35256884]
hsa-miR-140-3p targets the mRNA of RHOA [miRTarBase; PMID 33427568]
hsa-miR-155-5p targets the mRNA of RHOA [miR2Disease, miRTarBase, miRecords; PMID 18794355]
hsa-miR-200b* targets the mRNA of RHOA [ncRDeathDB; PMID 25279428]
hsa-miR-200c targets the mRNA of RHOA [miRTarBase; PMID 23272142]
hsa-miR-21* targets the mRNA of RHOA [miRTarBase; PMID 31915154]
hsa-miR-27a targets the mRNA of RHOA [miRTarBase; PMID 31915154]
hsa-miR-340-5p targets the mRNA of RHOA [miRTarBase; PMID 24980435]
Phosphorylation at Tyr34 by SRC [PhosphoSite, SIGNOR; PMID 23027962]
Phosphorylation at Tyr42 by MET [PhosphoSite, REACH, Sparser; PMID 31056743, 32392742]
Phosphorylation at Tyr66 by SRC [PhosphoSite, SIGNOR; PMID 23027962]
Phosphorylation at Ser88 by MAPK3 [PhosphoSite]
Phosphorylation at Thr100 by MAPK3 [PhosphoSite]
Phosphorylation at Thr127 by PRKCE [REACH, SIGNOR; PMID 24191200]
Phosphorylation at Ser188 by PRKG1 [HPRD, PhosphoSite, REACH, RLIMS-P, phosphoELM; PMID 11162591, 34088899]; PRKACA [HPRD, KEA, PhosphoSite, SIGNOR, phosphoELM; PMID 12654918]; PRKX [HPRD, PhosphoSite, phosphoELM]; PRKY [HPRD, PhosphoSite, phosphoELM]
Binding partners, no direction known: CAV1 [Adhesome, HINT, HPRD, NetPath; PMID 20460433, 9647788, 18434385]; CNKSR1 [HINT, HPRD, Lit-BM-17, SPIKE; PMID 14749388, 15670823, 16189514]; DVL2 [HPRD, NetPath, SPIKE, Wang; PMID 12533515]; FLNA [Adhesome, HPRD; PMID 10051605]; HSPA1A [BioGRID, HPRD; PMID 12490434]; KCNA2 [HPRD, Lit-BM-17, MPPI; PMID 9635436]; MAP3K1 [BioGRID, Lit-BM-17; PMID 21129722, 35309143, 14581471, 24135036]; MPRIP [HINT, HPRD, Lit-BM-17; PMID 14506264, 15545284, 9199174]; PDE6D [HPRD, SPIKE; PMID 11786539, 16189514]; PITPNM1 [HPRD, SPIKE; PMID 15125835, 16189514]; RABAC1 [HPRD, SPIKE; PMID 11335720, 16189514]; RHOA [HINT, HPRD, NetPath; PMID 10489445, 15069594, 20363740, 27481945, 28498638, 29695506, 30190425, 9194563, 10648558, 11779461, 18434385]; RHPN1 [HINT, HPRD; PMID 12221077, 14749388, 34591642]; RHPN2 [HINT, HPRD; PMID 12773565, 34591642, 12221077]; RIPOR2 [HuRI, InnateDB, IntAct; PMID 25416956, 21988832]; RIPOR3 [HINT, HuRI, IntAct; PMID 33961781, 32296183]; RTKN [BioGRID, DOMINO, HINT, HPRD, InnateDB, IntAct, NetPath, SPIKE, Wang; PMID 19147496, 18256687, 12593858, 12879077, 14506264, 14749388, 16449524, 16630611, 19696020, 19944695, 22621765, 22693251, 22705156, 25150978, 26825171, 27775029, 34591642, 8662891, 10648558, 16189514]; SH3BP1 [HPRD, SPIKE; PMID 9548756, 16189514]; SMURF2 [BioGRID, HINT; PMID 20026602, 17719543, 21402695]; TGM2 [HPRD, SPIKE; PMID 11350930, 16189514]; TRIP6 [Adhesome, InnateDB; PMID 25416956]; TRPC1 [HPRD, TRIP; PMID 12766172]; UBC [HINT, SPIKE; PMID 12938929, 15710384, 19782033, 20553488]

Intercellular roles and location: intracellular, plasma membrane
SIGNOR pathways: GPCR_HCC; WNT Signaling; YAP/TAZ regulation
NetPath pathways: Advanced glycation end-products (AGE/RAGE); Alpha6 Beta4 Integrin; B cell receptor (BCR); Corticotropin-releasing hormone (CRH); Epidermal growth factor receptor (EGFR); Gastrin; Kit Receptor; Leptin; Receptor activator of nuclear factor kappa-B ligand (RANKL); TNF-related weak inducer of apoptosis (TWEAK); Thyroid-stimulating hormone (TSH); Transforming growth factor beta (TGF-beta) receptor; Tumor necrosis factor (TNF) alpha; Wnt
SignaLink pathways: Innate immune pathways; T-cell receptor; TGF; WNT